Riboflavin biosynthesis in Methylobacterium radiotolerans (strain ATCC 27329 / DSM 1819 / JCM 2831 / NBRC 15690 / NCIMB 10815 / 0-1)

Class: Cofactor biosynthesis

Sub-pathway: riboflavin from 2-hydroxy-3-oxobutyl phosphate and 5-amino-6-(D-ribitylamino)uracil
Step 1 of 2: 6,7-dimethyl-8-ribityllumazine synthase, gene ribH (Mrad2831_3980), UniProt B1LZB2, EC 2.5.1.78
  (2S)-2-hydroxy-3-oxobutyl phosphate + 5-amino-6-(D-ribitylamino)uracil = 6,7-dimethyl-8-(1-D-ribityl)lumazine + phosphate + 2 H2O + H(+) [RHEA:26152]
  Evidence for the pathway: by sequence model
